A lipid-related gene of Homo sapiens (LIPID MAPS Proteome Database).

EC Number: 2.4.1.-
Summary: This gene is a member of the beta-1,3-galactosyltransferase (beta3GalT) gene family. This family encodes type II membrane-bound glycoproteins with diverse enzymatic functions using different donor substrates (UDP-galactose and UDP-N-acetylglucosamine) and different acceptor sugars (N-acetylglucosamine, galactose, N-acetylgalactosamine). The beta3GalT genes are distantly related to the Drosophila Brainiac gene and have the protein coding sequence contained in a single exon. The beta3GalT proteins also contain conserved sequences not found in the beta4GalT or alpha3GalT proteins. The carbohydrate chains synthesized by these enzymes are designated as type 1, whereas beta4GalT enzymes synthesize type 2 carbohydrate chains. The ratio of type 1:type 2 chains changes during embryogenesis. By sequence similarity, the beta3GalT genes fall into at least two groups: beta3GalT4 and 4 other beta3GalT genes (beta3GalT1-3, beta3GalT5). This gene is expressed exclusively in the brain. The encoded protein shows strict donor substrate specificity for UDP-galactose. [provided by RefSeq, Jul 2008]
Cofactor: Name=Mn(2+); Xref=ChEBI
Function: Beta-1,3-galactosyltransferase that transfers galactose from UDP-galactose to substrates with a terminal beta-N- acetylglucosamine (beta-GlcNAc) residue. Involved in the biosynthesis of the carbohydrate moieties of glycolipids and glycoproteins. Inactive towards substrates with terminal alpha-N- acetylglucosamine (alpha-GlcNAc) or alpha-N-acetylgalactosamine (alpha-GalNAc) residues.
Pathway: Protein modification; protein glycosylation.
Similarity: Belongs to the glycosyltransferase 31 family.
Subcellular Location: Golgi apparatus membrane ; Single-pass type II membrane protein .
Tissue Specificity: Detected in brain and colon mucosa and to a lesser extent in colon adenocarcinoma cells.
KEGG pathways: Glycosphingolipid biosynthesis - lacto and neolacto series; Glycosphingolipid biosynthesis, lacto-series, LacCer => Lc4Cer; Metabolic pathways
GO function: UDP-galactose:beta-N-acetylglucosamine beta-1,3-galactosyltransferase activity (IDA)
GO process: oligosaccharide biosynthetic process (IEA); protein glycosylation (IDA)
GO component: Golgi membrane (IEA); integral component of membrane (NAS)
Domains: Glycosyl transferase, family 31; Nucleotide-diphospho-sugar transferases

This is B3GALT1, UDP-Gal:betaGlcNAc beta 1,3-galactosyltransferase, polypeptide 1 (Homo sapiens).